Organism: Homo sapiens

Steps:

Step 1: Defective ABCD1 does not transfer LCFAs from cytosol to peroxisomal matrix
Failed reaction: it does not take place, and no products form. Normal inputs: LCFA + H2O + ATP
Takes place in: cytosol
Defective catalyst: ABCD1 mutants [peroxisomal membrane], lacking its normal long-chain fatty acid transmembrane transporter activity (EC 7.6.2.4)
The 70-kDa peroxisomal membrane protein (PMP70) and the adrenoleukodystrophy protein (ALDP aka ABCD1) are half ATP binding cassette (ABC) transporters in the peroxisome membrane. They are involved in metabolic transport of long and very long chain fatty acids into peroxisomes. Mutations in the ALD gene result in the X-linked neurodegenerative disorder adrenoleukodystrophy (ALD; MIM:300100). ABCD1 deficiency impairs the peroxisomal beta-oxidation of very long-chain fatty acids (VLCFA) and facilitates their further chain elongation by ELOVL1 resulting in accumulation of VLCFA in plasma and tissues. While all patients with ALD have mutations in the ABCD1 gene, there is no general genotype-phenotype correlation. Mutations causing ALD include R617C, S606L, M1V, G277R, R554H and W77_L82del (Krasemann et al. 1996, Fanen et al. 1994, Engelen et al. 2011, Coll et al. 2005, Park et al. 2014).
Where:
  LCFA = long-chain fatty acid
  ABCD1 mutants = any of ABCD1 G277R, ABCD1 M1V, ABCD1 R554H, ABCD1 R617C, ABCD1 S606L, ABCD1 T77_L82del
  ABCD1 T77_L82del: with Deletion of residues 77 to 82
References, PMID: 8566952, 22176151, 15811009, 24719134, 8040304

Members (1): ABCD1

These steps make up the pathway: Defective ABCD1 causes ALD
Reactome R-HSA-5684045

Part of: ABC transporter disorders

The 70-kDa peroxisomal membrane protein (PMP70) and the adrenoleukodystrophy protein (ALDP aka ABCD1) are half ATP binding cassette (ABC) transporters in the peroxisome membrane. They are involved in metabolic transport of long and very long chain fatty acids into peroxisomes. Mutations in the ALD gene result in the X-linked neurodegenerative disorder adrenoleukodystrophy (ALD; MIM:300100). ABCD1 deficiency impairs the peroxisomal beta-oxidation of very long-chain fatty acids (VLCFA) and facilitates their further chain elongation by ELOVL1 resulting in accumulation of VLCFA in plasma and tissues. While all patients with ALD have mutations in the ABCD1 gene, there is no general genotype-phenotype correlation. In addition to ABCD1, other genes and environmental factors determine clinical features of ALD (Kemp et al. 2012, Berger et al. 2014).
References, PMID: 12176987, 11248239, 24316281, 22483867